Candidate Homo sapiens genes, from OCR of the figure and alias matching: VEGFA, TIE1, RHO, SRC, CASP9

Caption: Angiogenesis signaling pathways in epilepsy. Proposed vascular endothelial growth factor (VEGF) pro-angiogenic pathways: (i) Inositol trisphosphate (IP3), endothelial nitric oxide synthase (eNOS), and phospholipase C (PLC) induce the proteolysis of the basement membrane by MMP-2 and MMP-9. (ii) PLC and P42/44-MAP kinase promote endothelial cells (EC) proliferation and migration. (iii) Src, PI3K, and p38MAP kinase degrade the tight junctions. VEGF neuroprotective pathways: (i): Local perfusion is improved by PKC-mediated ECs proliferation, whereas eNOS affords a rapid adaptation of local blood flow to neuron energetic demand. (ii) VEGFR-2 expressed by neurons provides an autocrine protection via the anti-apoptotic PI3K pathway. Angiopoietins effects: Ang1, released by pericytes is a constitutive ligand of Tie2, enabling cell maturation and protections via PI3-K/Akt. On the contrary, the inducible Ang2, released by endothelial Weibel–Palade bodies, acts as a Tie2 antagonist worsening VEGF effects on the vasculature. The ratio Ang1/Ang2 has an impact on vascular permeability.
Paper: Cerebrovascular Remodeling and Epilepsy. Nicola Marchi, et al. Neuroscientist. ;19(3):304-312. PMC3701121, Figure 3
Pathway figure: Angiogenesis signaling pathways in epilepsy
